# ELP2
Organism: Homo sapiens
Identifier: Q6IA86
Protein name: Elongator complex protein 2

Regulation collected from pathway and interaction resources:
- JAK1 (Tyrosine-protein kinase JAK1) acts on ELP2 [HPRD, PhosphoPoint; PMID 10954736]
- JAK2 (Tyrosine-protein kinase JAK2) acts on ELP2 [HPRD, PhosphoPoint; PMID 10954736]
- Binding partners, no direction known: ELP1 [HINT, InnateDB; PMID 11714725, 11818576, 18303054, 25960406, 36617428, 38750017]

Intercellular roles and location: intracellular, transmembrane